Mir196a-1 (MGI:MGI:2676860)
GO-CAM causal activity model. Organism: Mus musculus.

Annotated activities:
- Mir196a-1 acts causally upstream of or within negative regulation of gene expression [direct assay: PMID 15105502]
- Mir196a-1 acts causally upstream of or within miRNA-mediated gene silencing by mRNA destabilization [direct assay: PMID 15105502]
- Mir196a-1 acts causally upstream of or within miRNA-mediated gene silencing by mRNA destabilization (occurs in embryo; input Hoxb8) [direct assay: PMID 15361871]
- Mir196a-1 acts causally upstream of or within miRNA-mediated post-transcriptional gene silencing (occurs in trunk mesenchyme) [direct assay: PMID 15361871]
- Mir196a-1 acts causally upstream of or within Wnt signaling pathway (occurs in skin) [direct assay: PMID 16682203]
- Mir196a-1 acts causally upstream of or within cellular response to leukemia inhibitory factor [expression pattern: PMID 20439489]